Model describing the mechanism of TLRs in cancer therapy
Application potential of toll-like receptors in cancer immunotherapy. Ming Shi, et al. Medicine (Baltimore). 2016 Jun;95(25):e3951. PMC4998329, F2

A model describing the mechanism of TLRs in cancer therapy. Activation of p53, due to DNA stress or antitumor agents, leads to enhance TLR signaling. Activated TLRs induce autophagy through recruitment of MAP1S and regulation of Bcl-2/XL and p27 in a noncanonical pathway. TLR3 signaling requires RIP1 to activate caspase-3 and caspase-8 and induces apoptosis. TLR5 ligand flagellin induces pyroptosis through introduction into cells by TLR5, and recognition by Naip5/NLRC4 to activate caspase-1. TLRs = toll-like receptors.

Possible Homo sapiens genes, matched automatically to the figure's text: CASP8, CASP7, CASP4, CASP3, TLR1, TLR3, CASP2, CASP10, TLR2, CASP5, CASP9, CASP1, TLR9, TLR5, CASP14, TLR7, TLR4, TLR6, NLRC4, TLR8, CASP6, TP53, KRR1, CASP12, TLR10, BCL2L1
